Pathway: L-histidine biosynthesis
Organism: Bacteroides thetaiotaomicron (strain ATCC 29148 / DSM 2079 / JCM 5827 / CCUG 10774 / NCTC 10582 / VPI-5482 / E50)

Class: Amino-acid biosynthesis

Sub-pathway: L-histidine from 5-phospho-alpha-D-ribose 1-diphosphate
Step 1 of 9: ATP phosphoribosyltransferase, gene hisG (BT_0200), UniProt Q8ABB0, EC 2.4.2.17
  1-(5-phospho-beta-D-ribosyl)-ATP + diphosphate = 5-phospho-alpha-D-ribose 1-diphosphate + ATP [RHEA:18473]
  Cofactors: Mg(2+)
  Regulation: Feedback inhibited by histidine.
  Location: Cytoplasm
  Evidence for the pathway: by sequence model
Step 2 of 9: Histidine biosynthesis bifunctional protein HisIE, gene hisI (BT_1377), UniProt Q8A7Z7, EC 3.5.4.19, 3.6.1.31
  1-(5-phospho-beta-D-ribosyl)-ATP + H2O = 1-(5-phospho-beta-D-ribosyl)-5'-AMP + diphosphate + H(+) [RHEA:22828]
  1-(5-phospho-beta-D-ribosyl)-5'-AMP + H2O = 1-(5-phospho-beta-D-ribosyl)-5-[(5-phospho-beta-D-ribosylamino)methylideneamino]imidazole-4-carboxamide [RHEA:20049]
  Location: Cytoplasm
  Evidence for the pathway: by sequence model
Step 3 of 9: Histidine biosynthesis bifunctional protein HisIE, gene hisI (BT_1377), UniProt Q8A7Z7, EC 3.5.4.19, 3.6.1.31
  1-(5-phospho-beta-D-ribosyl)-ATP + H2O = 1-(5-phospho-beta-D-ribosyl)-5'-AMP + diphosphate + H(+) [RHEA:22828]
  1-(5-phospho-beta-D-ribosyl)-5'-AMP + H2O = 1-(5-phospho-beta-D-ribosyl)-5-[(5-phospho-beta-D-ribosylamino)methylideneamino]imidazole-4-carboxamide [RHEA:20049]
  Location: Cytoplasm
  Evidence for the pathway: by sequence model
Step 4 of 9: 1-(5-phosphoribosyl)-5-[(5-phosphoribosylamino)methylideneamino] imidazole-4-carboxamide isomerase, gene hisA (BT_1379), UniProt Q8A7Z5, EC 5.3.1.16
  1-(5-phospho-beta-D-ribosyl)-5-[(5-phospho-beta-D-ribosylamino)methylideneamino]imidazole-4-carboxamide = 5-[(5-phospho-1-deoxy-D-ribulos-1-ylimino)methylamino]-1-(5-phospho-beta-D-ribosyl)imidazole-4-carboxamide [RHEA:15469]
  Location: Cytoplasm
  Evidence for the pathway: by sequence model
Step 5 of 9: Imidazole glycerol phosphate synthase subunit HisF, gene hisF (BT_1378), UniProt Q8A7Z6, EC 4.3.2.10
  5-[(5-phospho-1-deoxy-D-ribulos-1-ylimino)methylamino]-1-(5-phospho-beta-D-ribosyl)imidazole-4-carboxamide + L-glutamine = D-erythro-1-(imidazol-4-yl)glycerol 3-phosphate + 5-amino-1-(5-phospho-beta-D-ribosyl)imidazole-4-carboxamide + L-glutamate + H(+) [RHEA:24793]
  Location: Cytoplasm
  Function: IGPS catalyzes the conversion of PRFAR and glutamine to IGP, AICAR and glutamate. The HisF subunit catalyzes the cyclization activity that produces IGP and AICAR from PRFAR using the ammonia provided by the HisH subunit.
  Evidence for the pathway: by sequence model
Step 5 of 9: Imidazole glycerol phosphate synthase subunit HisH, gene hisH (BT_1380), UniProt Q8A7Z4, EC 4.3.2.10, 3.5.1.2
  5-[(5-phospho-1-deoxy-D-ribulos-1-ylimino)methylamino]-1-(5-phospho-beta-D-ribosyl)imidazole-4-carboxamide + L-glutamine = D-erythro-1-(imidazol-4-yl)glycerol 3-phosphate + 5-amino-1-(5-phospho-beta-D-ribosyl)imidazole-4-carboxamide + L-glutamate + H(+) [RHEA:24793]
  L-glutamine + H2O = L-glutamate + NH4(+) [RHEA:15889]
  Location: Cytoplasm
  Evidence for the pathway: by sequence model
Step 6 of 9: Histidine biosynthesis bifunctional protein HisB, gene hisB (BT_0203), UniProt Q8ABA7, EC 3.1.3.15, 4.2.1.19
  D-erythro-1-(imidazol-4-yl)glycerol 3-phosphate = 3-(imidazol-4-yl)-2-oxopropyl phosphate + H2O [RHEA:11040]
  L-histidinol phosphate + H2O = L-histidinol + phosphate [RHEA:14465] PMID:25848029
  Cofactors: Mg(2+)
  Location: Cytoplasm
  Evidence for the pathway: by sequence model
Step 7 of 9: Histidinol-phosphate aminotransferase, gene hisC (BT_0202), UniProt Q8ABA8, EC 2.6.1.9
  L-histidinol phosphate + 2-oxoglutarate = 3-(imidazol-4-yl)-2-oxopropyl phosphate + L-glutamate [RHEA:23744]
  Cofactors: pyridoxal 5'-phosphate
  Evidence for the pathway: by sequence model
Step 8 of 9: Histidine biosynthesis bifunctional protein HisB, gene hisB (BT_0203), UniProt Q8ABA7, EC 3.1.3.15, 4.2.1.19
  D-erythro-1-(imidazol-4-yl)glycerol 3-phosphate = 3-(imidazol-4-yl)-2-oxopropyl phosphate + H2O [RHEA:11040]
  L-histidinol phosphate + H2O = L-histidinol + phosphate [RHEA:14465] PMID:25848029
  Cofactors: Mg(2+)
  Location: Cytoplasm
  Evidence for the pathway: by sequence model
Step 9 of 9: Histidinol dehydrogenase, gene hisD (BT_0201), UniProt Q8ABA9, EC 1.1.1.23
  L-histidinol + 2 NAD(+) + H2O = L-histidine + 2 NADH + 3 H(+) [RHEA:20641]
  Cofactors: Zn(2+)
  Function: Catalyzes the sequential NAD-dependent oxidations of L-histidinol to L-histidinaldehyde and then to L-histidine.
  Evidence for the pathway: by sequence model
